Clec16a (MGI:MGI:1921624)
GO-CAM causal activity model. Organism: Mus musculus.

Annotated activities:
- Clec16a acts causally upstream of or within positive regulation of autophagosome maturation [PMID 24949970]
- Clec16a acts causally upstream of or within negative regulation of mitophagy [PMID 24949970]
- Clec16a acts causally upstream of or within negative regulation of proteasomal ubiquitin-dependent protein catabolic process [PMID 24949970]
Other statements:
- Clec16a (located in endolysosome membrane) [PMID 24949970]